Organism: Geotalea daltonii (strain DSM 22248 / JCM 15807 / FRC-32) (Geobacter daltonii)

Member: Bifunctional protein FolD, gene folD (Geob_1799), UniProt B9M769, EC 1.5.1.5, 3.5.4.9
  (6R)-5,10-methylene-5,6,7,8-tetrahydrofolate + NADP(+) = (6R)-5,10-methenyltetrahydrofolate + NADPH [RHEA:22812]
  (6R)-5,10-methenyltetrahydrofolate + H2O = (6R)-10-formyltetrahydrofolate + H(+) [RHEA:23700]
  Evidence for the pathway: by sequence model
Member: Serine hydroxymethyltransferase, gene glyA (Geob_2618), UniProt B9M0W5, EC 2.1.2.1
  (6R)-5,10-methylene-5,6,7,8-tetrahydrofolate + glycine + H2O = (6S)-5,6,7,8-tetrahydrofolate + L-serine [RHEA:15481]
  Cofactors: pyridoxal 5'-phosphate
  Location: Cytoplasm
  Function: Catalyzes the reversible interconversion of serine and glycine with tetrahydrofolate (THF) serving as the one-carbon carrier. This reaction serves as the major source of one-carbon groups required for the biosynthesis of purines, thymidylate, methionine, and other important biomolecules. Also exhibits THF-independent aldolase activity toward beta-hydroxyamino acids, producing glycine and aldehydes, via a retro-aldol mechanism.
  Evidence for the pathway: by sequence model

Pathway: tetrahydrofolate interconversion (one-carbon metabolism) in Geotalea daltonii (strain DSM 22248 / JCM 15807 / FRC-32) (Geobacter daltonii).
